Automatic matches of the figure's words to Homo sapiens gene names (unchecked): BAX, CAT, EGR1, MAF

Caption: Antioxidant effect of quercetin on enzyme activity, signal transduction pathways and reactive oxygen species (ROS). Several conditions and environmental factors can increase ROS production. Besides, the mitochondrial electron transport chain is an important source of intracellular ROS generation. Flavonoid uptake occurs either via passive diffusion through cell membrane, or through membrane bound transport proteins []. After entering the cell, quercetin acts through the regulation of the enzyme-mediated antioxidant defense system and the non-enzymatic antioxidant defense system. Nuclear factor erythroid 2–related factor 2 (NRF2), AMP-activated protein kinase (AMPK), and mitogen-activated protein kinase (MAPK) pathways induced by ROS to promote the antioxidant defense system and maintain oxidative balance can also be regulated by phenolic compounds such as quercetin []. Through the neutralizing effect of ROS, quercetin can develop important anti-inflammatory effect due to inhibition of the Nuclear Factor-kappa B (NF-KB) pathway, preventing the activation of NRLP3 inflammasome (shown in B). Through the p53 pathway, ROS induce apoptotic events. Therefore, quercetin can prevent apoptosis induced by excess ROS. In addition, it enhances the production of Apurinic/apyrimidinic Endonuclease 1/ Redox Effector Factor 1 (APE1/Ref1), activation of various signaling events and the NF-E2-related factor (NRF2)-mediated activation of genes, containing antioxidant response elements (ARE) and NF-κB [,,,,]. AMPK, AMP-activated protein kinase; AP-1, activator protein 1; APE1, Apurinic/apyrimidinic endonuclease 1; ARE, antioxidant response element; Bax, BCL2 Associated X; CAT, catalase; CREB, cAMP-response element binding protein; EGR1, Early Growth Response 1; ERK, Extracellular signal-regulated kinase; GSH, glutathione; GSHPx, Glutathione peroxidase; IκB, κB inhibitor; JNK, c-Jun N-terminal Kinase; KEAP1, Kelch-like ECH-associated protein 1; Maf, musculoaponeurotic fibrosarcoma; MAPK, mitogen-activated protein kinase; MtROS, Mitochondrial ROS; NF-ΚB, Nuclear Factor-kappa B; Nrf2, nuclear factor erythroid 2–related factor 2; PDGFR, Platelet-derived growth factor receptors; PI3K, phosphatidylinositol-3-kinase; Ref-1, redox effector factor 1; ROS, reactive oxygen species; SOD, Superoxide dismutase.
Paper: Ethnopharmacology of Fruit Plants: A Literature Review on the Toxicological, Phytochemical, Cultural Aspects, and a Mechanistic Approach to the Pharmacological Effects of Four Widely Used Species. Aline T. de Carvalho, et al. Molecules. 2020 Sep;25(17):3879. PMC7504726, F2
Pathway figure: Antioxidant effect of quercetin on enzyme activity, signal transduction pathways and reactive oxygen species (ROS)
